CASP3: pathway-derived functional interactions
Reactome functional interaction network. Organism: Homo sapiens.

- CASP3 acts on [activation, catalysis] CDH1, DFFA, DFFB, GAS2, GSN, PAK2, SPTAN1, VIM.
- CASP3 acts on [activation, predicted] CASP7.
- CASP3 acts on [activation] AAG1, ACTA1, ARHGDIB, CASP6, EIF3A, EIF4A1, EIF4E, LIMK1, MAP3K1, NFATC2, NUMA1, PARP1, PTBP1, PTK2, RB1, RFC1, RHOA, SLK, SREBF1, TOP1.
- CASP3 acts on [catalysis] ACIN1, ADD1, APC, BMX, CAPG, DBNL, DSG1, DSG2, DSG3, DSP, FNTA, GSDME, IL16, LMNB1, LMNB2, MAPT, OCLN, PKP1, PRKCQ, ROCK1, SAV1, SCIN, STK24, STK26, STK3, STK4, TJP1, TJP2, UNC5A, UNC5B.
- CASP3 acts on and is acted on by [activation, catalysis] PRKCD.
- CASP3 acts on and is acted on by [activation] CDK4.
- CASP3 acts on and is acted on by [catalysis] DCC.
- CASP3 acts on and is inhibited (-) by [activation, inhibition] BCL2.
- CASP3 acts on and is inhibited (-) by [catalysis, inhibition] BIRC2.
- CASP3 inhibits (-) [inhibition] CASP4, CASP5.
- CASP3 inhibits (-) and is acted on by [activation, inhibition] CASP1.
- CASP3 is acted on by [activation, catalysis] APAF1, CASP9.
- CASP3 is acted on by [activation] BAD, BCL2L11, CASP10, CASP2, CASP8, CASPASE-9C, DKFZP686A24188, FADD, GZMB, ITGB1, LPAR1, LPAR3, PLEKHG5, SDC2, TNFRSF10A, TNFSF10, TNFSF12, TRADD, TRAF2.
- CASP3 is acted on by [catalysis] APPL1, BEX3, CFLAR, CYCS, HTT, NGF, NGFR.
- CASP3 is functionally linked, without direction, to [activation, inhibition, same complex, shared input] XIAP.
- CASP3 is functionally linked, without direction, to [activation, inhibition] BIRC3.
- CASP3 is functionally linked, without direction, to [catalysis, inhibition, same reaction] GSDMD.
- CASP3 is functionally linked, without direction, to [same complex, same reaction, shared input] DIABLO.